Reaction: NADH + (Z)-3-aminoperacrylic acid = (Z)-3-aminoacrylate + NAD(+) + H2O
Mass and charge balanced.
Compounds:
- NADH (MNXM10; chebi:57945), C21H27N7O14P2, charge -2, SMILES NC(=O)C1=CN([C@@H]2O[C@H](COP(=O)([O-])OP(=O)([O-])OC[C@H]3O[C@@H](N4C=NC5=C4N=CN=C5N)[C@H](O)[C@@H]3O)[C@@H](O)[C@H]2O)C=CC1
- (Z)-3-aminoperacrylic acid (MNXM3415; chebi:59892), C3H5NO3, charge 0, SMILES N/C=C\C(=O)OO
- (Z)-3-aminoacrylate (MNXM162288; chebi:59894), C3H4NO2, charge -1, SMILES N/C=C\C(=O)[O-]
- NAD(+) (MNXM8; chebi:57540), C21H26N7O14P2, charge -1, SMILES NC(=O)C1=CC=C[N+]([C@@H]2O[C@H](COP(=O)([O-])OP(=O)([O-])OC[C@H]3O[C@@H](N4C=NC5=C4N=CN=C5N)[C@H](O)[C@@H]3O)[C@@H](O)[C@H]2O)=C1
- H2O (WATER; mnx:WATER), H2O, charge 0, SMILES [H]O[H]

The same reaction in each source database:
- BiGG: 3-Aminoacrylate + H2O H2O + Nicotinamide adenine dinucleotide = Nicotinamide adenine dinucleotide - reduced + Peroxyaminoacrylate

Names: Peroxyaminoacrylate reductase

Source identifiers: BiGG POAACR
MetaNetX MNXR103056
